SUT2 (SGD:S000006213)
Organism: Saccharomyces cerevisiae S288C
Type: Gene Ontology causal activity model

Annotated activities:
- SUT2 acts in negative regulation of transcription by RNA polymerase II (input NCE102; input PRR2; input RHO5) [PMID 23872066]
- SUT2 acts in positive regulation of transcription by RNA polymerase II (part of positive regulation of sterol import) [PMID 11248676]
- SUT2 acts in negative regulation of transcription by RNA polymerase II (part of negative regulation of filamentous growth of a population of unicellular organisms (part of cellular response to starvation); input MGA1; input GAT2; input HAP4; input NPR1; input RHO3; input MSN4) [PMID 26448198]
- SUT2 acts in negative regulation of transcription by RNA polymerase II (input PRR2; input NCE102) [PMID 23872066]
- SUT2 has sequence-specific DNA binding [PMID 19158363]
Other statements:
- SUT2 (located in nucleus) [PMID 15030478]